Class: G protein-coupled receptor

Ligands:
Endogenous: galanin [GAL] (agonist, full agonist; pIC50 9.6-9.9; human; PMID 11481429, 9168941, 9685625)
Endogenous: galanin [Gal|Gal] (agonist, full agonist; pKi 9.3-10.3; mouse; PMID 9271210, 9832122)
Endogenous: galanin [Gal|Gal] (agonist, full agonist; pEC50 9.8; rat; PMID 10601261)
Endogenous: galanin [Gal|Gal] (agonist, full agonist; pIC50 8.8-10.0; rat; PMID 10601261, 20880399)
Endogenous: galanin [Gal|Gal] (agonist, full agonist; pKi 9.0-10.1; rat; PMID 9722565, 9281594, 8562318, 9405385, 9742938)
Endogenous: galanin [GAL] (agonist, full agonist; pKi 9.1-10.5; human; PMID 9808667, 9880084, 7524088, 11600206)
GALP(1-32) (human) (agonist; pIC50 6.9; human; PMID 15944009)
GALP(3-32) (human) (agonist; pIC50 7.5; human; PMID 15944009)
Gal-(K)4 (agonist; pKi 9.4; human; PMID 19199479)
Gal-B2 (agonist; pKi 8.5; human; PMID 19053761)
Gal-B2-C10 (agonist; pKi 8.9; human; PMID 19199479)
Gal-B2-C12 (agonist; pKi 8.8; human; PMID 19199479)
Gal-B2-C14 (agonist; pKi 8.6; human; PMID 19199479)
Gal-B2-C18 (agonist; pKi 8.4; human; PMID 19199479)
Gal-B2-C8 (agonist; pKi 9.2; human; PMID 19199479)
Gal-B2-MPEG4 (agonist; pKi 9.3; human; PMID 19199479)
Gal-B2-dPEG24 (agonist; pKi 8.9; human; PMID 23259957)
Gal-B5 (agonist; pKi 6.4; human; PMID 19053761)
J18 (galanin analogue) (agonist, selective; pKi 6.9; human; PMID 23600864)
J20 (galanin analogue) (agonist, selective; pKi 7.6; human; PMID 23600864)
M1145 (agonist; pKi 6.2; human; PMID 19467704)
M1151 (agonist; pKi 7.0; human; PMID 21333705)
M1152 (agonist; pKi 5.6; human; PMID 21333705)
M1153 (agonist; pKi 5.7; human; PMID 21333705)
M1160 (agonist; pKi 4.8; human; PMID 23192661)
M242 (agonist; pKi 9.6; human; PMID 11600206)
M617 (agonist; pKi 9.6; human)
[125I][Tyr26]galanin (human) (agonist; pKd 7.8; human; Low affinity receptors; PMID 9808667)
[125I][Tyr26]galanin (human) (agonist; pKd 10.3; human; High affinity receptors; PMID 9808667)
[125I][Tyr26]galanin (pig) (agonist; pKd 9.5-10.7; rat; Two populations of binding sites have been identified in transfected cells with Kds of 0.3 and 0.019nM.; PMID 9305929, 9722565, 8750821, 9685625, 8562318, 9578584)
[125I][Tyr26]galanin (pig) (agonist; pKd 9.8; human; PMID 9880084)
[125I][Tyr26]galanin (rat/mouse) (agonist; pKd 9.9; mouse; PMID 9271210)
[19Lys,26Leu]-galparan (agonist; pKd 9.2; rat; PMID 8738882)
[2Ala]-galparan (agonist; pKd 5.8; rat; PMID 8738882)
[N-Me,des-Sar]Gal-B2 (agonist; pKi 6.4; human; PMID 20121116)
[Sar1, D-Ala12]galanin(1-16) (agonist; pIC50 9.4; human; PMID 11491429)
alarin [Galp] (agonist; pIC50 6.0; rat; PMID 20880399)
galanin [GAL] (agonist, full agonist; pKd 9.1; human; PMID 7524088)
galanin [GAL] (agonist, full agonist; pIC50 9.8-9.8; human; PMID 9168941, 9685625)
galanin [GAL] (agonist, full agonist; pKi 9.1-10.0; rat; PMID 9305929, 9722565, 8750821, 8562318)
galanin [GAL] (agonist, full agonist; pKi 9.6-10.6; human; PMID 9808667, 9880084, 7524088)
galanin [GAL] (agonist, full agonist; pIC50 10.2-10.2; rat; PMID 9168941, 9108306)
galanin [GAL] (agonist, full agonist; pKd 9.1; rat; PMID 8738882)
galanin [GAL] (agonist, full agonist; pKi 9.2-9.8; rat; PMID 9722565, 8562318)
galanin [Gal|Gal] (agonist, full agonist; pIC50 9.9; human; PMID 9685625)
galanin [Gal|Gal] (agonist, full agonist; pKi 8.8-10.1; human; PMID 9880084, 7524088, 19467704, 21333705, 15944002)
galanin(1-11) (agonist; pIC50 9.0; human; PMID 11481429)
galanin(1-13)amide (agonist; pKd 6.9; rat; PMID 8738882)
galanin(1-15) (agonist; pKi 7.9-8.5; rat; PMID 9305929, 8750821)
galanin(1-15) (agonist; pIC50 8.8; human; PMID 9685625)
galanin(1-16) (rat/mouse/pig) (agonist; pIC50 9.6; rat; PMID 9168941, 9108306)
galanin(1-16) (rat/mouse/pig) (agonist; pKi 8.1-9.0; rat; PMID 9305929, 9722565, 9281594, 8750821, 8562318, 9405385, 9742938)
galanin(1-16) (rat/mouse/pig) (agonist; pIC50 9.0-9.2; human; PMID 9168941, 9685625)
galanin(1-16) (rat/mouse/pig) (agonist; pKi 8.3-9.3; human; PMID 9808667, 9880084, 7524088, 19053761)
galanin(1-16) (rat/mouse/pig) (agonist; pKi 8.7-9.0; mouse; PMID 9271210, 9832122)
galanin(1-19) (human) (agonist; pIC50 9.8; rat; PMID 9168941)
galanin(1-19) (human) (agonist; pIC50 9.5; human; PMID 9168941)
galanin(10-29) (pig) (agonist; pKi 6.0; rat; PMID 8750821)
galanin(10-29) (rat/mouse) (agonist; pKi 5.8; mouse; PMID 9832122)
galanin(2-11) (agonist; pKi 5.3; human; PMID 15944002)
galanin(2-11) (agonist; pIC50 6.1; human; PMID 11481429)
galanin(2-29) (pig) (agonist, full agonist; pKi 7.6; human; PMID 9880084)
galanin(2-29) (pig) (agonist, full agonist; pKi 7.1-8.2; rat; PMID 8750821, 8562318)
galanin(2-29) (pig) (agonist, full agonist; pIC50 7.5; human; PMID 9685625)
galanin(2-29) (rat/mouse) (agonist, full agonist; pIC50 8.0; human; PMID 9168941)
galanin(2-29) (rat/mouse) (agonist, full agonist; pIC50 8.1; rat; PMID 9168941, 9108306)
galanin(2-29) (rat/mouse) (agonist, full agonist; pKi 7.1-8.0; mouse; PMID 9271210, 9832122)
galanin(2-29) (rat/mouse) (agonist, full agonist; pKi 6.0-7.1; rat; PMID 9281594, 9405385, 9742938)
galanin(2-30) (human) (agonist; pKi 7.3; human; PMID 11983932)
galanin(3-29) (pig) (agonist; pKi 5.0-6.0; human; PMID 9880084, 7524088)
galanin(3-29) (pig) (agonist; pIC50 6.0; human; PMID 9685625)
galanin(3-29) (pig) (agonist; pKi 6.0; rat; PMID 9305929, 9722565, 8750821, 8562318)
galanin(3-29) (rat/mouse) (agonist; pKi 6.0; rat; PMID 9405385, 9742938)
galanin(3-29) (rat/mouse) (agonist; pIC50 6.0; rat; PMID 9168941, 9108306)
galanin(3-29) (rat/mouse) (agonist; pIC50 6.0; human; PMID 9168941)
galanin(3-29) (rat/mouse) (agonist; pKi 5.8; mouse; PMID 9832122)
galanin(7-29) (pig) (agonist; pKi 7.6; rat; PMID 9722565)
galanin(7-29) (pig) (agonist; pKi 8.2; human; PMID 9880084)
galanin(D-Trp2) (pig) (agonist; pKi 6.2; human; PMID 9880084)
galanin(D-Trp2) (pig) (agonist; pKi 6.0-6.4; rat; PMID 9305929, 9722565)
galanin-like peptide [GALP] (agonist; pIC50 8.4; rat; PMID 10601261)
galanin-like peptide [Galp] (agonist; pIC50 7.3; rat; PMID 20880399)
galanin-like peptide [GALP] (agonist; pEC50 7.5; rat; PMID 10601261)
galanin-like peptide [GALP] (agonist; pIC50 7.1; human; PMID 15944009)
galmic (agonist; pKi 4.5; human; PMID 15944006, 15240875)
galnon (agonist; pKi 4.9; human; PMID 15944006, 15240875)
galparan (agonist; pKd 8.2; rat; PMID 8738882)
2,3-dihydro-1,4-dithiin-1,1,4,4-tetroxide (antagonist, selective; pIC50 5.6; human; PMID 10896115)
C7 (antagonist; pIC50 8.3; rat; PMID 9168941, 9108306)
C7 (antagonist; pKi 8.7-9.0; mouse; PMID 9271210, 9832122)
C7 (antagonist; pKi 7.8-9.6; rat; PMID 9305929, 9722565, 8750821)
C7 (antagonist; pIC50 8.2-9.0; human; PMID 9168941, 9685625)
C7 (antagonist; pKi 9.2-10.1; human; PMID 9808667, 9880084)
GalR3ant (antagonist; pKi 5.0; human; PMID 15944007)
M15 (antagonist; pIC50 9.0; rat; PMID 9168941, 9108306)
M15 (antagonist; pKi 8.2-8.7; mouse; PMID 9271210, 9832122)
M15 (antagonist; pIC50 8.8-8.8; human; PMID 9168941, 9685625)
M15 (antagonist; pKi 9.4-10.6; human; PMID 9808667, 9880084, 15944002)
M15 (antagonist; pKi 8.0-9.2; rat; PMID 9305929, 9722565, 9281594, 8750821)
M32 (antagonist; pKi 9.6-9.7; human; PMID 9880084, 11600206)
M32 (antagonist; pKi 9.2-9.2; rat; PMID 9305929, 9722565)
M35 (antagonist; pKi 9.3-9.5; rat; PMID 9305929, 9722565, 8750821)
M35 (antagonist; pIC50 11.0; rat; PMID 9168941, 9108306)
M35 (antagonist; pKi 8.3-10.9; human; PMID 9808667, 9880084, 15944002)
M35 (antagonist; pIC50 10.4; human; PMID 9168941)
M40 (antagonist; pKi 8.6-10.0; human; PMID 9808667, 9880084, 15944002)
M40 (antagonist; pKi 9.4-10.4; mouse; PMID 9271210, 9832122)
M40 (antagonist; pIC50 9.1; rat; PMID 9168941, 9108306)
M40 (antagonist; pIC50 9.3; human; PMID 9168941)
M40 (antagonist; pKi 8.0-8.4; rat; PMID 9305929, 9722565, 8750821)
M871 (antagonist; pKi 6.4; human)
Sch 202596 (antagonist; pKi 5.8; human)
dithiipin-1,1,4,4-tetroxide analogue 7 (antagonist; pIC50 6.7; human; PMID 10896115)

Rank order of potency: galanin > galanin-like peptide (Human)
Rank order of potency: galanin > galanin-like peptide (Mouse)
Rank order of potency: galanin > galanin-like peptide (Rat)

Target: GAL1 receptor
Family: Galanin receptors
Genes: human GALR1; mouse Galr1; rat Galr1